# (R)-5-Diphosphomevalonic acid
Organism: Homo sapiens

Receptors in cell-cell communication lists:
PMVK (Phosphomevalonate kinase): listed by MEBOCOST; metabolite enzyme